Reaction: 2,3-dihydroxyindole:oxygen 2,3-oxidoreductase (decyclizing)
KEGG reaction R00983

## Equation
2,3-Dihydroxyindole + Oxygen <=> Anthranilate + CO2

## Compounds
Oxygen (C00007, O2)
CO2 (C00011, CO2)
Anthranilate (C00108, C7H7NO2)
2,3-Dihydroxyindole (C02775, C8H7NO2)

## Substrate-product pairs
Anthranilate / 2,3-Dihydroxyindole (RC00413)

## Pathways
Tryptophan metabolism (map00380)

## Enzymes
2,3-dihydroxyindole 2,3-dioxygenase (EC 1.13.11.23)

## Cross-references
RHEA: 19448
